Reaction: NADP+ + Chlorophyllide a <-> H+ + NADPH + Protochlorophyllide (SABIO-RK)

Thermosynechococcus elongatus: protochlorophyllide reductase (EC 1.3.1.33).
  Protochlorophyllide + H+ + NADPH => Chlorophyllide a + NADP+; rate law Sequential Bi Bi; recombinant; pH 7.5, 50 °C; concentration(NADPH) 0 to 5e-07 M, concentration(unknown compound) 5e-08 M, Km(NADPH) 1.3e-08 ± 2e-09 M, concentration(Protochlorophyllide) 1e-07 to 1e-05 M, unknown 2.3e-14 ± 6e-15 M^2, Km(Protochlorophyllide) 1.84e-06 ± 1.8e-07 M, Vmax 8.833e-09 M s^-1